Data on one enzyme class from the literature (BRENDA) (part 2 of 26)
Reaction: a 2'-deoxyribonucleoside 5'-triphosphate + DNAn = diphosphate + DNAn+1
Substrates and products in Saccharolobus solfataricus: potential structures of purine-purine base pairs, overview [DeCarlo 2008]; deoxynucleoside triphosphate + DNAn -> diphosphate + DNAn+1 (the nucleotidyl-transfer reaction coupled with the conformational transitions in DNA polymerases is critical for maintaining the fidelity and efficiency of DNA synthesis, correct insertion of dCTP opposite 8-oxoguanine and quantum mechanics/molecular mechanics investigation of the chemical reaction in Dpo4 reveals water-dependent pathways and requirements for active site reorganization, overview) [Wang 2008b]; simulation model of the solvated Dpo4/DNA/8-oxoG:dCTP complex, catalytic site structure, overview [Wang 2008b]; Dpo4 utilizes an induced-fit mechanism to select correct incoming nucleotides at 37°C, overview [Fiala 2008]; deoxynucleoside triphosphate + DNAn -> diphosphate + DNAn+1 (substrate is a 44-mer DNA template containing a site-specific cisplatin-d(GpG) adduct, Dpo4 is able to bypass a single, site-specifically placed cisplatin-d(GpG) adduct, although, the incorporation efficiency of dCTP opposite the first and second cross-linked guanine bases is decreased by 72 and 860fold, respectively, enzyme fidelity, overview) [Brown 2008]; deoxynucleoside triphosphate + DNAn -> diphosphate + DNAn+1 (two representative types of lesions: (i) 7,8-dihydro-8-oxoguanine, a small, highly prevalent lesion caused by oxidative damage; and (ii) bulky lesions derived from the environmental pre-carcinogen benzo[a]pyrene, Dpo4 bypasses 8-oxoG accurately) [Broyde 2008]; Dpo4 produces mismatch and frameshift mutations at benzo[a]pyrene-derived lesions, overview [Broyde 2008]; deoxynucleoside triphosphate + DNAn -> diphosphate + DNAn+1 [Zhang 2009b, Lin 2012]; DNA 21/41-mer + dTTP -> ? + diphosphate (kinetic mechanism for DNA polymerization is proposed, the enzyme utilizes an induced-fit mechanism to select correct incoming nucleotides) [Fiala 2004a]; deoxynucleoside triphosphate + DNAn -> diphosphate + DNAn+1 (propenal and malondialdehyde react with DNA to form adducts, including 3-(2'-deoxy-beta-D-erythro-pentofuranosyl) pyrimido[1,2-alpha]purin-10(3H)-one (M1dG). When paired opposite cytosine in duplex DNA at physiological pH, M1dG undergoes ring opening to form N2-(3-oxo-1-propenyl)-dG. To improve the understanding of the basis for M1dG-induced mutagenesis, the mechanism of translesion DNA synthesis opposite M1dG by the model Y-family polymerase Dpo4 is studied at a molecular level using kinetic and structural approaches. The enzyme can bypass the exocyclic M1dG adduct in largely an error-prone fashion) [Eoff 2009b]
Substrates and products in Saccharolobus solfataricus: deoxynucleoside triphosphate + DNAn -> diphosphate + DNAn+1 (the pre-steady-state kinetic methods is used to determine the base substitution fidelity and mismatch extension fidelity of PolB1) [Zhang 2009c]; the DNA lesion bypass polymerase can bind up to eight base pairs of double-stranded DNA which is entirely in B-type. Thus, the DNA binding cleft of Dpo4 is flexible and can accommodate both A- and B-type oligodeoxyribonucleotide duplexes as well as damaged DNA [Sherrer 2010]; Dpo3 has an active exonuclease proofreading domain, it shows intrinsic exonuclease activity [Bauer 2012]; deoxynucleoside triphosphate + DNAn -> diphosphate + DNAn+1 (products of replication of polycyclic aromatic hydrocarbon-modified DNA by the translesion DNA polymerase Dpo4 are complex) [Zang 2006a]; deoxynucleoside triphosphate + DNAn -> diphosphate + DNAn+1 (translesion synthesis of the 7-(2-oxoheptyl)-1,N2-etheno-2'-deoxyguanosine lesion by the enzyme in 5'-TXG-3' and 5'-CXG-3' local sequence contexts is examined and compared to 1,N2-etheno-2'-deoxyguanosine lesions) [Christov 2010]; deoxynucleoside triphosphate + DNAn -> diphosphate + DNAn+1 (replication bypass studies in vitro reveal that the polymerase inserts dNTPs opposite the (6S,8R,11S)-trans-4-hydroxynonenal-1,N2-dGuo adduct in a sequence-specific manner. If the template 5'-neighbor base is dCyt, the polymerase inserts primarily dGTP. If the template 5'-neighbor base is dThy, the polymerase inserts primarily dATP) [Banerjee 2012]; deoxynucleoside triphosphate + DNAn -> diphosphate + DNAn+1 (the enzyme does not efficiently insert nucleotides opposite to the (6S,8R,11S)-1,N2-deoxyguanosine adduct, consistent with the low levels of Gua->Thy mutations. However it extends past the (6S,8R,11S)-1,N2-deoxyguanosine:dCyd pair. A series of ternary (Dpo4-DNA-dNTP) structures with (6S,8R,11S)-1,N2-deoxyguanosine-adducted templates suggest that during replication, the ring-closed (6S,8R,11S)-1,N2-deoxyguanosine lesion at the active site hinders incorporation of dNTPs opposite the lesion, whereas the ring-opened form of the lesion in the (6S,8R,11S)-1,N2-deoxyguanosine:dCyd pair allows for extension to full-length product) [Banerjee 2012]; deoxynucleoside triphosphate + DNAn -> diphosphate + DNAn+1 (approximately 2/3 of the errors made by the enzyme are single-base substitutions, of which 58% are C->T transition. Frameshift mutations, mostly resulting from single-base deletions, account for 19% of the total errors. An exonuclease-deficient mutant of Sso pol B1 is three times as mutagenic as the wild-type enzyme, suggesting that the intrinsic proofreading function contributed only modestly to the fidelity of the enzyme) [Zhang 2010a]
Substrates and products in Saccharolobus solfataricus: deoxynucleoside triphosphate + DNAn -> diphosphate + DNAn+1 (the enzyme bypasses aflatoxin B1-N7-dG in an error-free manner but conducts error-prone replication past the aflatoxin B1-formamidopyrimidine adduct, including misinsertion of dATP) [Banerjee 2011]; deoxynucleoside triphosphate + DNAn -> diphosphate + DNAn+1 (bypass of apurinic/apyrimidinic sites lacking A or G is nearly 100% mutagenic. The majority (7080%) of bypass events are insertion of dAMP opposite the apurinic/apyrimidinic site) [Kokoska 2003]; dATP + DNAn -> ? (Dbh is a distributive enzyme showing a low DNA and nucleotide binding affinity along with a slow polymerization rate. DNA binding occurs in a single step, diffusion-controlled manner. The rate-limiting step of nucleotide incorporation (correct and incorrect) is the chemical step (phosphoryl transfer) and not a conformational change of the enzyme. An induced fit mechanism to select and incorporate nucleotides during DNA polymerization can not be detected for the enzyme) [Cramer 2005]; dCTP + DNAn -> ? (Dbh is a distributive enzyme showing a low DNA and nucleotide binding affinity along with a slow polymerization rate. DNA binding occurs in a single step, diffusion-controlled manner. The rate-limiting step of nucleotide incorporation (correct and incorrect) is the chemical step (phosphoryl transfer) and not a conformational change of the enzyme. An induced fit mechanism to select and incorporate nucleotides during DNA polymerization can not be detected for the enzyme) [Cramer 2005]; dGTP + DNAn -> ? (Dbh is a distributive enzyme showing a low DNA and nucleotide binding affinity along with a slow polymerization rate. DNA binding occurs in a single step, diffusion-controlled manner. The rate-limiting step of nucleotide incorporation (correct and incorrect) is the chemical step (phosphoryl transfer) and not a conformational change of the enzyme. An induced fit mechanism to select and incorporate nucleotides during DNA polymerization can not be detected for the enzyme) [Cramer 2005]; dTTP + DNAn -> ? (Dbh is a distributive enzyme showing a low DNA and nucleotide binding affinity along with a slow polymerization rate. DNA binding occurs in a single step, diffusion-controlled manner. The rate-limiting step of nucleotide incorporation (correct and incorrect) is the chemical step (phosphoryl transfer) and not a conformational change of the enzyme. An induced fit mechanism to select and incorporate nucleotides during DNA polymerization can not be detected for the enzyme) [Cramer 2005]
Substrates and products in Saccharolobus solfataricus: dATP + DNAn -> ? [Zang 2006b, Ketkar 2012, Lim 2012, Choi 2011, Zhang 2009f]; dCTP + DNAn -> ? [Zang 2006b, Lim 2012, Beckman 2008, Choi 2011, Zhang 2009f]; deoxynucleoside triphosphate + DNAn -> diphosphate + DNAn+1 (DNA polymerase IV (Dpo4) shows 90-fold higher incorporation efficiency of dCTP > dATP opposite 8-oxoG and 4-fold higher efficiency of extension beyond an 8-oxoG:C pair than an 8-oxoG:A pair. The catalytic efficiency for these events (with dCTP or C) is similar for G and 8-oxoG templates. Extension beyond an 8-oxoG:C pair is similar to G:C and faster than for an 8-oxoG:A pair, in contrast to other polymerases. dCTP insertion opposite 8-oxoG was lower than for opposite guanine) [Zang 2006b]; deoxynucleoside triphosphate + DNAn -> diphosphate + DNAn+1 (when insertion is opposite an unmodified G, insertion of dATP or dGTP is 1000 less efficient than dCTP. For insertion opposite 8-oxoG, the order of decreasing efficiency is dCTP, dATP, dGTP, with an order of magnitude or more difference in catalytic efficiency (kcat/Km) in each pair of comparisons. The insertion of dCTP opposite G and 8-oxoG shows similar catalytic efficiency, even with differences in the trends for kcat and Km. 90fold higher incorporation efficiency of dCTP compared to dATP opposite 8-oxoG and 4fold higher efficiency of extension beyond an 8-oxoG:C pair than an 8-oxoG:A pair. The catalytic efficiency for these events (with dCTP or C) is similar for G and 8-oxoG templates. The 8-oxoG:C pair shows classic Watson-Crick geometry; the 8-oxoG:A pair is in the syn:anti configuration, with the A hybridized in a Hoogsteen pair with 8-oxoG. With dGTP placed opposite 8-oxoG, pairing was not to the 8-oxoG but to the 5'C (and in classic Watson-Crick geometry), consistent with the low frequency of this frameshiftevent observed in the catalytic assays) [Zang 2006b]; dGTP + DNAn -> ? [Zang 2006b, Lim 2012, Choi 2011, Zhang 2009f]; deoxynucleoside triphosphate + DNAn -> diphosphate + DNAn+1 (the rate-constant defining Dpo4-catalyzed incorporation of dCTP is about 6-fold slower for incorporation opposite O6-MeG relative to G. The basis for the decreased rate is revealed by the crystal structure to be formation of a wobble base pairing between O6-MeG and C) [Eoff 2007b]; deoxynucleoside triphosphate + DNAn -> diphosphate + DNAn+1 (the enzyme shows a limited decrease in catalytic efficiency (kcat/Km) for insertion of dCTP opposite a series of N2-alkylguanine templates of increasing size from (methyl (Me) to (9-anthracenyl)-Me (Anth)). Fidelity is maintained with increasing size up to (2-naphthyl)-Me (Naph). The catalytic efficiency increases slightly going from the N2-NaphG to the N2-AnthG substrate, at the cost of fidelity. A set of oligonucleotides differing only in their N2-substitution at a single G site is used in this study with Dpo4) [Zhang 2009e]
Substrates and products in Saccharolobus solfataricus: deoxynucleoside triphosphate + DNAn -> diphosphate + DNAn+1 (the enzyme is nonprocessive and can bypass an abasic site) [Zhou 2001]; deoxynucleoside triphosphate + DNAn -> diphosphate + DNAn+1 (in the absence of additional cofactor the enzyme is an essentially distributive enzyme that only extends primers by 1-2 nt per binding event. At high enzyme to primer/template ratios, dissociation and rebinding of the enzyme to the primer/template is robust and can lead to the synthesis of polynucleotide chains of several hundred nucleotides in length) [Boudsocq 2001]; deoxynucleoside triphosphate + DNAn -> diphosphate + DNAn+1 (ribonucleotide discrimination by the DinB homolog (Dbh) DNA polymerase is as stringent as in other polymerases. When making a deletion error, ribonucleotide discrimination by wild-type and F12A Dbh is the same as in normal DNA synthesis) [DeLucia 2003]; deoxynucleoside triphosphate + DNAn -> diphosphate + DNAn+1 (GTP incorporation by the wild-type enzyme is about 1000fold slower than dGTP incorporation. The rate of GTP incorporation by the mutant enzyme F12A Dbh is 2-3fold slower than incorporation of dGTP. The enzyme makes single-base deletion errors at high frequency in particular sequence contexts) [DeLucia 2003]; deoxynucleoside triphosphate + DNAn -> diphosphate + DNAn+1 (modeling and molecular dynamics simulations for 2'-deoxy-8-[(1-methyl-6-phenyl-1H-imidazo[4,5-b]pyridin-2-yl)amino]guanosine suggest that the adduct would increase the infidelity of Dpo4 and hinder translocation by the enzyme) [Zhang 2006]; deoxynucleoside triphosphate + DNAn -> ? (the enzyme can preferentially insert C opposite N-(deoxyguanosin-8-yl)-2-acetylaminofluorene. An anti glycosidic torsion with C1'-exo deoxyribose conformation allows N-(deoxyguanosin-8-yl)-2-acetylaminofluorene to be WatsonCrick hydrogen-bonded with dCTP with modest polymerase perturbation, but other nucleotides are more distorting) [Wang 2006a]; simulations, based on crystal complexes of Dpo4 are performed, exploring possible transitions and mechanisms associated with Dpo4s catalytic cycle. Dynamics simulations before the nucleotidyl-transfer reaction and simulations after the reaction are performed. Subtle but variable conformational rearrangements in the replication cycle of Sulfolobus solfataricus P2 DNA polymerase IV may accommodate lesion bypass [Wang 2006b]; deoxynucleoside triphosphate + DNAn -> diphosphate + DNAn+1 (the enzyme can efficiently incorporate nucleotides opposite 8-oxoG and extend from an 8-oxoG:C base pair with a mechanism similar to that observed for the replication of undamaged DNA) [Maxwell 2012]
Substrates and products in Saccharolobus solfataricus: deoxynucleoside triphosphate + DNAn -> diphosphate + DNAn+1 (the enzyme binds to DNA in at least three distinct conformations. The relative frequency of each conformation can be modulated by both the identity of the primer 3' terminus and the presence of an incoming dNTP) [Maxwell 2013]; deoxynucleoside triphosphate + DNAn -> diphosphate + DNAn+1 (the fidelity of Dpo4 is in the range of 0.001-0.0001. The ground-state binding affinity of correct nucleotides is 10-50-fold weaker than those of replicative DNA polymerases. The affinity of incorrect nucleotides for Dpo4 is about 2-10-fold weaker than that of correct nucleotides. The mismatched dCTP has an affinity similar to that of the matched nucleotides when it is incorporated against a pyrimidine template base flanked by a 5'-template guanine. The mismatch incorporation rates, regardless of the 5'-template base, are about 2-3 orders of magnitude slower than the incorporation rates for matched nucleotides, which is the predominant contribution to the fidelity of Dpo4) [Fiala 2004b]; deoxynucleoside triphosphate + DNAn -> diphosphate + DNAn+1 (the enzyme possess a remarkable DNA stabilizing ability for maintaining weak base pairing interactions to facilitate primer extension. This thermal stabilization by Dpo1 allows for template-directed synthesis at temperatures more than 30°C above the melting temperature of naked DNA. Dpo1 elongates single stranded DNA in template-dependent and template-independent manners. Initial deoxyribonucleotide incorporation is complementary to the template. Rate-limiting steps that include looping back and annealing to the template allow for a unique template-dependent terminal transferase activity. Dpo1 also displays a competing terminal deoxynucleotide transferase activity unlike any other B-family DNA polymerase) [Zuo 2011]; North-methanocarba-dATP + DNAn -> ? (the role of sugar geometry during nucleotide selection is probed by the enzyme from Sulfolobus solfataricus using fixed conformation nucleotide analogues. The enzyme preferentially inserts North-methanocarba-dATP that locks the central ring into a RNA-type (C2'-exo, North) conformation near a C3'-endo pucker compared to a South-methanocarba-dATP that locks the central ring system into a (C3'-exo, South) conformation near a C2'-endo pucker) [Ketkar 2012]; North-methanocarba-dATP + DNAn -> ? (the role of sugar geometry during nucleotide selection is probed by the enzyme from Sulfolobus solfataricus using fixed conformation nucleotide analogues. The enzyme relatively tolerant to the substrate conformation: North-methanocarba-dATP that locks the central ring into a RNA-type (C2'-exo, North) conformation near a C3'-endo pucker or South-methanocarba-dATP that locks the central ring system into a (C3'-exo, South) conformation near a C2'-endo pucker) [Ketkar 2012]
Substrates and products in Saccharolobus solfataricus: South-methanocarba-dATP + DNAn -> ? (the role of sugar geometry during nucleotide selection is probed by the enzyme from Sulfolobus solfataricus using fixed conformation nucleotide analogues. The enzyme relatively tolerant to the substrate conformation: North-methanocarba-dATP that locks the central ring into a RNA-type (C2'-exo, North) conformation near a C3'-endo pucker or South-methanocarba-dATP that locks the central ring system into a (C3'-exo, South) conformation near a C2'-endo pucker) [Ketkar 2012]; deoxynucleoside triphosphate + DNAn -> diphosphate + DNAn+1 (the enzyme catalyze DNA synthesis using either activated calf thymus DNA or oligonucleotide-primed single-stranded DNA as a template) [Elie 1988]; deoxynucleoside triphosphate + DNAn -> diphosphate + DNAn+1 (incorporated of 2-amino-3-methylimidazo[4,5-f]quinoline C8- and N2-dGuo adducts into the G1- and G3-positions of the NarI recognition sequence (5'-G1G2CG3CC-3'), which is a hotspot for arylamine modification. Replication of the C8-adduct at the G3-position results in two-base deletion, whereas error-free bypass and extension is observed at the G1-position. The N2-adduct is bypassed and extended when positioned at the G1-position, and the error-free product is observed. The N2-adduct at the G3-position is more blocking and is bypassed and extended only by Dpo4 to produce an errorfree product. The replication of the 2-amino-3-methylimidazo[4,5-f]quinoline-adducts of dGuo is strongly influenced by the local sequence and the regioisomer of the adduct) [Stover 2006]; dATP + DNAn -> ? (in addition to the correct insertion of dATP opposite the lesion, Dpo4 misincorporates dATP, dGTP, and TTP in an oligonucleotide containing a site-specific N6-(2-deoxy-D-erythro-pentofuranosyl)-2,6-diamino-3,4-dihydro-4-oxo-5-N-methylformamidopyrimidine lesion. dCTP insertion opposite the N6-(2-deoxy-D-erythro-pentofuranosyl)-2,6-diamino-3,4-dihydro-4-oxo-5-N-methylformamidopyrimidine lesion is only 1.4fold lower than insertion opposite an unmodified deoxyguanosine) [Christov 2009]; dCTP + DNAn -> ? (in addition to the correct insertion of dCTP opposite the lesion, Dpo4 misincorporates dATP, dGTP, and TTP in an oligonucleotide containing a site-specific N6-(2-deoxy-D-erythro-pentofuranosyl)-2,6-diamino-3,4-dihydro-4-oxo-5-N-methylformamidopyrimidine lesion. dCTP insertion opposite the N6-(2-deoxy-D-erythro-pentofuranosyl)-2,6-diamino-3,4-dihydro-4-oxo-5-N-methylformamidopyrimidine lesion is only 1.4fold lower than insertion opposite an unmodified deoxyguanosine) [Christov 2009]
Substrates and products in Saccharolobus solfataricus: deoxynucleoside triphosphate + DNAn -> diphosphate + DNAn+1 (in addition to the correct insertion of dCTP opposite the lesion, Dpo4 misincorporates dATP, dGTP, and TTP in an oligonucleotide containing a site-specific N6-(2-deoxy-D-erythro-pentofuranosyl)-2,6-diamino-3,4-dihydro-4-oxo-5-N-methylformamidopyrimidine lesion) [Christov 2009]; dGTP + DNAn -> ? (in addition to the correct insertion of dGTP opposite the lesion, Dpo4 misincorporates dATP, dGTP, and TTP in an oligonucleotide containing a site-specific N6-(2-deoxy-D-erythro-pentofuranosyl)-2,6-diamino-3,4-dihydro-4-oxo-5-N-methylformamidopyrimidine lesion. dCTP insertion opposite the N6-(2-deoxy-D-erythro-pentofuranosyl)-2,6-diamino-3,4-dihydro-4-oxo-5-N-methylformamidopyrimidine lesion is only 1.4fold lower than insertion opposite an unmodified deoxyguanosine) [Christov 2009]; dTTP + DNAn -> ? (in addition to the correct insertion of dTTP opposite the lesion, Dpo4 misincorporates dATP, dGTP, and TTP in an oligonucleotide containing a site-specific N6-(2-deoxy-D-erythro-pentofuranosyl)-2,6-diamino-3,4-dihydro-4-oxo-5-N-methylformamidopyrimidine lesion. dCTP insertion opposite the N6-(2-deoxy-D-erythro-pentofuranosyl)-2,6-diamino-3,4-dihydro-4-oxo-5-N-methylformamidopyrimidine lesion is only 1.4fold lower than insertion opposite an unmodified deoxyguanosine) [Christov 2009]; deoxynucleoside triphosphate + DNAn -> diphosphate + DNAn+1 (the rate of insertion of dNTPs opposite and extension past both O2-[4-(3-pyridyl)-4-oxobut-1-yl]-thymidine and O2-methylthymidine is measured. The size of the alkyl chain only marginally affects the reactivity and the specificity of adduct bypass is very low. Dpo4 catalyzes the incorporation opposite and extension past the adducts approximately 1000fold more slowly than undamaged DNA. dA is the preferred base pair partner for O2-[4-(3-pyridyl)-4-oxobut-1-yl]-thymidine and dT is the preferred base pair partner for O2-methylthymidine) [Gowda 2012]; deoxynucleoside triphosphate + DNAn -> diphosphate + DNAn+1 (the enzyme shows little decreases opposite N2-MeG, 13fold decrease opposite N2-BzG but 260-370fold decreases opposite O6-MeG, O6-BzG, and the abasic site site as compared to G. Dpo4 favored correct C insertion opposite opposite N2-MeG, opposite O6-MeG, opposite an abasic site site and oppositeN2-BzG. DNA polymerase Vent (exo-) from Thermococcus litoralis is as or more efficient as polymerase Dpo4 from Sulfolobus solfataricus in synthesis opposite O6-MeG and AP lesions, whereas DNA polymerase Dpo4 from Sulfolobus solfataricus is much or more efficient opposite N2-alkylGs than DNA polymerase Vent (exo-) from Thermococcus litoralis, irrespective of DNA-binding affinity. DNA polymerase Dpo4 strongly favors minor-groove N2-alkylG lesions over major-groove or noninstructive lesions) [Lim 2012]
Substrates and products in Saccharolobus solfataricus: dTTP + DNAn -> ? [Lim 2012, Choi 2011, Zhang 2009f]; dCTP + DNAn -> ? (dTTP incorporation is the most preferred addition opposite the N6dA-(OH)2butyl-GSH adduct, N6dA-butanetriol adduct, or unmodified dA) [Cho 2013]; deoxynucleoside triphosphate + DNAn -> diphosphate + DNAn+1 (dTTP incorporation is the most preferred addition opposite the N6dA-(OH)2butyl-GSH adduct, N6dA-butanetriol adduct, or unmodified dA) [Cho 2013]; dTTP + DNAn -> ? (dTTP incorporation is the most preferred addition opposite the N6dA-(OH)2butyl-GSH adduct, N6dA-butanetriol adduct, or unmodified dA) [Cho 2013]; deoxynucleoside triphosphate + DNAn -> diphosphate + DNAn+1 (ring-opening of the 3-(2'-deoxy-beta-D-erythro-pentofuranosyl)-5,6,7,8-tetrahydro-8-hydroxypyrimido[1,2-a] purin-10(3H)-one adduct promotes error-free bypass by the Sulfolobus solfataricus DNA polymerase Dpo4) [Shanmugam 2013]; 2-thio-dCTP + DNAn -> ? (dCTP and 5-methyl-dCTP are efficiently incorporated opposite a template guanine but significantly less so opposite a template O6-methylguanine. 2-thio-dCTP is efficiently inserted opposite guanine and is also incorporated opposite O6-methylguanine, to a similar extent as dCTP. Of the dNTPs assayed, dCTP, 5-Me-dCTP, and 2-thio-dCTP display the highest incorporation efficiency opposite O6-methylguanine. dTTP incorporation is favored opposite O6-methylguanine rather than opposite guanine. Hydrophobicity of the incoming dNTP appears to have little influence on the process of nucleotide selection by Dpo4, with hydrogen bonding capacity being a major influence. 8-oxo-dATP and 8-bromo-dATP are not inserted opposite O6-methylguanine and are slowly incorporated opposite guanine. dPTP (i.e. 6H,8H-3,4-dihydro-pyrimido[4,5-c][1,2]oxazin-7-one-8-b-d-2-deoxyribofuranosid-5-triphosphate) is incorporated opposite guanine slightly less efficiently than dCTP and is not incorporated opposite O6-methylguanine) [Stornetta 2013]; 5-methyl-dCTP + DNAn -> ? (dCTP and 5-methyl-dCTP are efficiently incorporated opposite a template guanine but significantly less so opposite a template O6-methylguanine. 2-thio-dCTP is efficiently inserted opposite guanine and is also incorporated opposite O6-methylguanine, to a similar extent as dCTP. Of the dNTPs assayed, dCTP, 5-Me-dCTP, and 2-thio-dCTP display the highest incorporation efficiency opposite O6-methylguanine. dTTP incorporation is favored opposite O6-methylguanine rather than opposite guanine. Hydrophobicity of the incoming dNTP appears to have little influence on the process of nucleotide selection by Dpo4, with hydrogen bonding capacity being a major influence. 8-oxo-dATP and 8-bromo-dATP are not inserted opposite O6-methylguanine and are slowly incorporated opposite guanine. dPTP (i.e. 6H,8H-3,4-dihydro-pyrimido[4,5-c][1,2]oxazin-7-one-8-b-d-2-deoxyribofuranosid-5-triphosphate) is incorporated opposite guanine slightly less efficiently than dCTP and is not incorporated opposite O6-methylguanine) [Stornetta 2013]

Enzyme: EC 2.7.7.7: DNA-directed DNA polymerase.

References:
[DeCarlo 2008] DeCarlo, L.; Gowda, A.S.; Suo, Z.; Spratt, T.E. Formation of purine-purine mispairs by Sulfolobus solfataricus DNA polymerase IV (2008), Biochemistry, 47, 8157-8164.
[Wang 2008b] Wang, Y.; Schlick, T. Quantum mechanics/molecular mechanics investigation of the chemical reaction in Dpo4 reveals water-dependent pathways and requirements for active site reorganization (2008), J. Am. Chem. Soc., 130, 13240-13250.
[Fiala 2008] Fiala, K.A.; Sherrer, S.M.; Brown, J.A.; Suo, Z. Mechanistic consequences of temperature on DNA polymerization catalyzed by a Y-family DNA polymerase (2008), Nucleic Acids Res., 36, 1990-2001.
[Brown 2008] Brown, J.A.; Newmister, S.A.; Fiala, K.A.; Suo, Z. Mechanism of double-base lesion bypass catalyzed by a Y-family DNA polymerase (2008), Nucleic Acids Res., 36, 3867-3878.
[Broyde 2008] Broyde, S.; Wang, L.; Rechkoblit, O.; Geacintov, N.E.; Patel, D.J. Lesion processing: high-fidelity versus lesion-bypass DNA polymerases (2008), Trends Biochem. Sci., 33, 209-219.
[Zhang 2009b] Zhang, H.; Eoff, R.L.; Kozekov, I.D.; Rizzo, C.J.; Egli, M.; Guengerich, F.P. Structure-function relationships in miscoding by Sulfolobus solfataricus DNA polymerase Dpo4: guanine N2,N2-dimethyl substitution produces inactive and miscoding polymerase complexes (2009), J. Biol. Chem., 284, 17687-17699.
[Fiala 2004a] Fiala, K.A.; Suo, Z. Mechanism of DNA polymerization catalyzed by Sulfolobus solfataricus P2 DNA polymerase IV (2004), Biochemistry, 43, 2116-2125.
[Eoff 2009b] Eoff, R.L.; Stafford, J.B.; Szekely, J.; Rizzo, C.J.; Egli, M.; Guengerich, F.P.; Marnett, L.J. Structural and functional analysis of Sulfolobus solfataricus Y-family DNA polymerase Dpo4-catalyzed bypass of the malondialdehyde-deoxyguanosine adduct (2009), Biochemistry, 48, 7079-7088.
[Zhang 2009c] Zhang, L.; Brown, J.A.; Newmister, S.A.; Suo, Z. Polymerization fidelity of a replicative DNA polymerase from the hyperthermophilic archaeon Sulfolobus solfataricus P2 (2009), Biochemistry, 48, 7492-7501.
[Sherrer 2010] Sherrer, S.M.; Beyer, D.C.; Xia, C.X.; Fowler, J.D.; Suo, Z. Kinetic basis of sugar selection by a Y-family DNA polymerase from Sulfolobus solfataricus P2 (2010), Biochemistry, 49, 10179-10186.
[Bauer 2012] Bauer, R.J.; Begley, M.T.; Trakselis, M.A. Kinetics and fidelity of polymerization by DNA polymerase III from Sulfolobus solfataricus (2012), Biochemistry, 51, 1996-2007.
[Zang 2006a] Zang, H.; Chowdhury, G.; Angel, K.C.; Harris, T.M.; Guengerich, F.P. Translesion synthesis across polycyclic aromatic hydrocarbon diol epoxide adducts of deoxyadenosine by Sulfolobus solfataricus DNA polymerase Dpo4 (2006), Chem. Res. Toxicol., 19, 859-867.
[Christov 2010] Christov, P.P.; Petrova, K.V.; Shanmugam, G.; Kozekov, I.D.; Kozekova, A.; Guengerich, F.P.; Stone, M.P.; Rizzo, C.J. Comparison of the in vitro replication of the 7-(2-oxoheptyl)-1,N2-etheno-2-deoxyguanosine and 1,N2-etheno-2-deoxyguanosine lesions by Sulfolobus solfataricus P2 DNA polymerase IV (Dpo4) (2010), Chem. Res. Toxicol., 23, 1330-1341.
[Banerjee 2012] Banerjee, S.; Christov, P.P.; Kozekova, A.; Rizzo, C.J.; Egli, M.; Stone, M.P. Replication bypass of the trans-4-hydroxynonenal-derived (6S,8R,11S)-1,N(2)-deoxyguanosine DNA adduct by the Sulfolobus solfataricus DNA polymerase IV (2012), Chem. Res. Toxicol., 25, 422-435.
[Zhang 2010a] Zhang, L.; Lou, H.; Guo, L.; Zhan, Z.; Duan, Z.; Guo, X.; Huang, L. Accurate DNA synthesis by Sulfolobus solfataricus DNA polymerase B1 at high temperature (2010), Extremophiles, 14, 107-117.
[Banerjee 2011] Banerjee, S.; Brown, K.L.; Egli, M.; Stone, M.P. Bypass of aflatoxin B1 adducts by the Sulfolobus solfataricus DNA polymerase IV (2011), J. Am. Chem. Soc., 133, 12556-12568.
[Kokoska 2003] Kokoska, R.J.; McCulloch, S.D.; Kunkel, T.A. The efficiency and specificity of apurinic/apyrimidinic site bypass by human DNA polymerase eta and Sulfolobus solfataricus Dpo4 (2003), J. Biol. Chem., 278, 50537-50545.
[Cramer 2005] Cramer, J.; Restle, T. Pre-steady-state kinetic characterization of the DinB homologue DNA polymerase of Sulfolobus solfataricus (2005), J. Biol. Chem., 280, 40552-40558.
[Zang 2006b] Zang, H.; Irimia, A.; Choi, J.Y.; Angel, K.C.; Loukachevitch, L.V.; Egli, M.; Guengerich, F.P. Efficient and high fidelity incorporation of dCTP opposite 7,8-dihydro-8-oxodeoxyguanosine by Sulfolobus solfataricus DNA polymerase Dpo4 (2006), J. Biol. Chem., 281, 2358-2372.
[Eoff 2007b] Eoff, R.L.; Irimia, A.; Egli, M.; Guengerich, F.P. Sulfolobus solfataricus DNA polymerase Dpo4 is partially inhibited by "wobble" pairing between O6-methylguanine and cytosine, but accurate bypass is preferred (2007), J. Biol. Chem., 282, 1456-1467.
[Zhang 2009e] Zhang, H.; Eoff, R.L.; Kozekov, I.D.; Rizzo, C.J.; Egli, M.; Guengerich, F.P. Versatility of Y-family Sulfolobus solfataricus DNA polymerase Dpo4 in translesion synthesis past bulky N2-alkylguanine adducts (2009), J. Biol. Chem., 284, 3563-3576.
[Zhou 2001] Zhou, B.L.; Pata, J.D.; Steitz, T.A. Crystal structure of a DinB lesion bypass DNA polymerase catalytic fragment reveals a classic polymerase catalytic domain (2001), Mol. Cell., 8, 427-437.
[Boudsocq 2001] Boudsocq, F.; Iwai, S.; Hanaoka, F.; Woodgate, R. Sulfolobus solfataricus P2 DNA polymerase IV (Dpo4): an archaeal DinB-like DNA polymerase with lesion-bypass properties akin to eukaryotic poleta (2001), Nucleic Acids Res., 29, 4607-4616.
[DeLucia 2003] DeLucia, A.M.; Grindley, N.D.; Joyce, C.M. An error-prone family Y DNA polymerase (DinB homolog from Sulfolobus solfataricus) uses a steric gate residue for discrimination against ribonucleotides (2003), Nucleic Acids Res., 31, 4129-4137.
[Zhang 2006] Zhang, L.; Rechkoblit, O.; Wang, L.; Patel, D.J.; Shapiro, R.; Broyde, S. Mutagenic nucleotide incorporation and hindered translocation by a food carcinogen C8-dG adduct in Sulfolobus solfataricus P2 DNA polymerase IV (Dpo4): modeling and dynamics studies (2006), Nucleic Acids Res., 34, 3326-3337.
[Wang 2006a] Wang, L.; Broyde, S. A new anti conformation for N-(deoxyguanosin-8-yl)-2-acetylaminofluorene (AAF-dG) allows Watson-Crick pairing in the Sulfolobus solfataricus P2 DNA polymerase IV (Dpo4) (2006), Nucleic Acids Res., 34, 785-795.
[Wang 2006b] Wang, Y.; Arora, K.; Schlick, T. Subtle but variable conformational rearrangements in the replication cycle of Sulfolobus solfataricus P2 DNA polymerase IV (Dpo4) may accommodate lesion bypass (2006), Protein Sci., 15, 135-151.
[Maxwell 2012] Maxwell, B.A.; Suo, Z. Kinetic basis for the differing response to an oxidative lesion by a replicative and a lesion bypass DNA polymerase from Sulfolobus solfataricus (2012), Biochemistry, 51, 3485-3496.
[Maxwell 2013] Maxwell, B.A.; Suo, Z. Single-molecule investigation of substrate binding kinetics and protein conformational dynamics of a B-family replicative DNA polymerase (2013), J. Biol. Chem., 288, 11590-11600.
[Fiala 2004b] Fiala, K.A.; Suo, Z. Pre-steady-state kinetic studies of the fidelity of Sulfolobus solfataricus P2 DNA polymerase IV (2004), Biochemistry, 43, 2106-2115.
[Zuo 2011] Zuo, Z.; Lin, H.K.; Trakselis, M.A. Strand annealing and terminal transferase activities of a B-family DNA polymerase (2011), Biochemistry, 50, 5379-5390.
[Lin 2012] Lin, H.K.; Chase, S.F.; Laue, T.M.; Jen-Jacobson, L.; Trakselis, M.A. Differential temperature-dependent multimeric assemblies of replication and repair polymerases on DNA increase processivity (2012), Biochemistry, 51, 7367-7382.
[Ketkar 2012] Ketkar, A.; Zafar, M.K.; Banerjee, S.; Marquez, V.E.; Egli, M.; Eoff, R.L. Differential furanose selection in the active sites of archaeal DNA polymerases probed by fixed-conformation nucleotide analogues (2012), Biochemistry, 51, 9234-9244.
[Elie 1988] Elie, C.; Salhi, S.; Rossignol, J.M.; Forterre, P.; De Recondo, A.M. A DNA polymerase from a thermoacidophilic archaebacterium: evolutionary and technological interests (1988), Biochim. Biophys. Acta, 951, 261-267.
[Stover 2006] Stover, J.S.; Chowdhury, G.; Zang, H.; Guengerich, F.P.; Rizzo, C.J. Translesion synthesis past the C8- and N2-deoxyguanosine adducts of the dietary mutagen 2-amino-3-methylimidazo[4,5-f]quinoline in the NarI recognition sequence by prokaryotic DNA polymerases (2006), Chem. Res. Toxicol., 19, 1506-1517.
[Christov 2009] Christov, P.P.; Angel, K.C.; Guengerich, F.P.; Rizzo, C.J. Replication past the N5-methyl-formamidopyrimidine lesion of deoxyguanosine by DNA polymerases and an improved procedure for sequence analysis of in vitro bypass products by mass spectrometry (2009), Chem. Res. Toxicol., 22, 1086-1095.
[Gowda 2012] Gowda, A.S.; Krishnegowda, G.; Suo, Z.; Amin, S.; Spratt, T.E. Low fidelity bypass of O(2)-(3-pyridyl)-4-oxobutylthymine, the most persistent bulky adduct produced by the tobacco specific nitrosamine 4-(methylnitrosamino)-1-(3-pyridyl)-1-butanone by model DNA polymerases (2012), Chem. Res. Toxicol., 25, 1195-1202.
[Lim 2012] Lim, S.; Song, I.; Guengerich, F.P.; Choi, J.Y. Effects of N(2)-alkylguanine, O(6)-alkylguanine, and abasic lesions on DNA binding and bypass synthesis by the euryarchaeal B-family DNA polymerase vent (exo(-)) (2012), Chem. Res. Toxicol., 25, 1699-1707.
[Cho 2013] Cho, S.H.; Guengerich, F.P. Replication past the butadiene diepoxide-derived DNA adduct S-[4-(N(6)-deoxyadenosinyl)-2,3-dihydroxybutyl]glutathione by DNA polymerases (2013), Chem. Res. Toxicol., 26, 1005-1013.
[Shanmugam 2013] Shanmugam, G.; Minko, I.G.; Banerjee, S.; Christov, P.P.; Kozekov, I.D.; Rizzo, C.J.; Lloyd, R.S.; Egli, M.; Stone, M.P. Ring-opening of the gamma-OH-PdG adduct promotes error-free bypass by the Sulfolobus solfataricus DNA polymerase Dpo4 (2013), Chem. Res. Toxicol., 26, 1348-1360.
[Stornetta 2013] Stornetta, A.; Angelov, T.; Guengerich, F.P.; Sturla, S.J. Incorporation of nucleoside probes opposite O6-methylguanine by Sulfolobus solfataricus DNA polymerase Dpo4: importance of hydrogen bonding (2013), Chembiochem, 14, 1634-1639.
[Beckman 2008] Beckman, J.W.; Wang, Q.; Guengerich, F.P. Kinetic analysis of correct nucleotide insertion by a Y-family DNA polymerase reveals conformational changes both prior to and following phosphodiester bond formation as detected by tryptophan fluorescence (2008), J. Biol. Chem., 283, 36711-36723.
[Choi 2011] Choi, J.Y.; Eoff, R.L.; Pence, M.G.; Wang, J.; Martin, M.V.; Kim, E.J.; Folkmann, L.M.; Guengerich, F.P. Roles of the four DNA polymerases of the crenarchaeon Sulfolobus solfataricus and accessory proteins in DNA replication (2011), J. Biol. Chem., 286, 31180-31193.
[Zhang 2009f] Zhang, H.; Bren, U.; Kozekov, I.D.; Rizzo, C.J.; Stec, D.F.; Guengerich, F.P. Steric and electrostatic effects at the C2 atom substituent influence replication and miscoding of the DNA deamination product deoxyxanthosine and analogs by DNA polymerases (2009), J. Mol. Biol., 392, 251-269.